Ipazilide fumarate (USAN)
KEGG drug D04601

[Properties]
Formula: C24H30N4O. C4H4O4
Exact mass: 506.2529
Mol weight: 506.59

[Efficacy]
Antiarrhythmic

[Comment]
Sematilide derivative

[Cross-references]
CAS: 115436-74-3
PubChem: 47206445
LigandBox: D04601
